Pathway figure: Multistage targeting and dual inhibiting strategies based on bioengineered tumor matrix microenvironment‐mediated protein nanocages for enhancing cancer biotherapy
Paper: Multistage targeting and dual inhibiting strategies based on bioengineered tumor matrix microenvironment‐mediated protein nanocages for enhancing cancer biotherapy. Fabiao Hu, et al. Bioeng Transl Med. 2022 May;7(2):e10290. PMC9115700, F1

Caption: Schematic diagram illustrating the synthesis and delivery mechanism of FTS/YM155 NCs. TmSm was genetically fused to the C‐terminus of FTH1 gene through MMP‐2 sensitive peptide and YM155 was encapsulated in the hollow nanocage (NC) of FTS NCs by urea‐mediated disassembly/assembly. The developed FTS/YM155 NCs were accumulated in the tumor site after intravenous injection. FTS/YM155 NCs could sequentially release TmSm protein in tumor microenvironment and YM155 into cancer cells via responding to enriched MMP‐2 and binding of TfR1. TmSm was delivered to the cytoplasm through TAT peptide and formed a heterodimer with wild‐type survivin, which could be degraded by the ubiquitination pathway. YM155 was released to the nucleus to inhibit the transcription expression of survivin. Overall, FTS/YM155 NCs could synergistically inhibit survivin at the transcription and protein levels. MMP‐2, matrix metalloproteinase‐2; TfR1, transferrin receptor 1
